SUV39H1 (Homo sapiens): relations recorded in Comparative Toxicogenomics Database
Pathway Commons computed the links between genes from records about chemicals. Many just mean that two genes share a chemical or a treatment in the cited papers.

SUV39H1 controls expression of H2AX [PMID 29391238]; SOCS3 [PMID 32062438].
SUV39H1 has its expression controlled by AHR [PMID 31676321, 32062438]; TNF [PMID 31676321].
SUV39H1 has its state changed by AHR [PMID 31676321]; CXCL8 [PMID 28238931, 32062438]; HSPA1A [PMID 31730894, 32062438]; MAOA [PMID 26686552, 31676321]; MAOB [PMID 26686552, 31676321]; TNF [PMID 31676321].
SUV39H1 is affected by 17beta-estradiol [PMID 32030086]; 4,4'-sulfonyldiphenol [PMID 31601247]; Alpinetin [PMID 31676321]; Arsenic [PMID 32062438]; CGP 52608 [PMID 28238834]; CH-223191 [PMID 31676321]; FR900359 [PMID 37730182]; L-ascorbic acid [PMID 26424790]; N-benzyloxycarbonyl-L-leucyl-L-leucyl-L-leucinal [PMID 31676321]; Resveratrol [PMID 19167446]; Triptolide [PMID 19879315]; all-trans-retinoic acid [PMID 33167477]; azoxystrobin [PMID 33512557]; benzo[a]pyrene [PMID 15034205, 27901495, 32062438]; benzo[a]pyrene diol epoxide I [PMID 20382639]; bis(2-chloroethyl) sulfide [PMID 25102026]; bisphenol A [PMID 26063408, 28765096, 29275510, 30015891, 30816183, 32030086]; bisphenol F [PMID 31601247]; bortezomib [PMID 17659339]; butanal [PMID 26079696]; caffeine [PMID 35688186]; calcitriol [PMID 21592394]; camptothecin [PMID 33770205]; cannabidiol [PMID 33244087]; carbamazepine [PMID 24752500, 25979313].
SUV39H1 is affected by cisplatin [PMID 27392435, 33770205]; copper(II) sulfate [PMID 19549813]; coumarin [PMID 35688186]; coumestrol [PMID 19167446]; cyclosporin A [PMID 20106945]; deguelin [PMID 33512557]; desferrioxamine B [PMID 23483119]; dexamethasone [PMID 26424790]; diallyl trisulfide [PMID 34995734]; diazinon [PMID 22964155]; diclofenac [PMID 24752500]; dicrotophos [PMID 28302478]; dioxygen [PMID 26516004]; ethanol [PMID 35149083]; fulvestrant [PMID 31601247]; glycerol 2-phosphate [PMID 26424790]; leflunomide [PMID 28988120]; paracetamol [PMID 22230336, 29067470, 33387578]; perfluorononanoic acid [PMID 32588087]; perfluorooctanoic acid [PMID 36326898]; phenethyl isothiocyanate [PMID 26678675]; potassium dichromate [PMID 29391238]; propanal [PMID 26079696]; silicon dioxide [PMID 34973136]; sirolimus [PMID 31676321].
SUV39H1 is affected by sodium arsenite [PMID 28414027, 28595984, 30557709, 32844245, 34032870]; sunitinib [PMID 31533062]; testosterone [PMID 21592394]; trichostatin A [PMID 28542535]; troglitazone [PMID 19140230].
SUV39H1 is in a complex with AHR; RORA.